Relations of Homo sapiens RPL31P46 in Comparative Toxicogenomics Database, through Pathway Commons

RPL31P46 is affected by methylmercury chloride [PMID 28001369].